A KEGG ortholog group

Functional classification:
* KEGG Orthology (KO) > Brite Hierarchies > Protein families: genetic information processing > Chromosome and associated proteins
* Chromosome and associated proteins > Eukaryotic type > Centrosome formation proteins > Spindle formation proteins
* Chromosome and associated proteins > Eukaryotic type > Sister chromatid separation proteins > Aurora kinases > Regulators of Aurora kinases

The ortholog described above: targeting protein for Xklp2
KEGG ortholog K16812
Symbol: TPX2

Genes in model organisms:
* Homo sapiens (human): TPX2
* Mus musculus (house mouse): Tpx2
* Arabidopsis thaliana (thale cress): TPX2
* Rattus norvegicus (rat): Tpx2
* Danio rerio (zebrafish): tpx2
* Oryza sativa japonica (Japanese rice): 9271299

References:
* Bird AW and Hyman AA. Building a spindle of the correct length in human cells requires the interaction between TPX2 and Aurora A. J Cell Biol 182:289-300 (2008) doi:10.1083/jcb.200802005
